# Nevirapine (JAN/USP/INN)
KEGG drug D00435
Also called: Viramune (TN)

## Properties
Formula: C15H14N4O
Exact mass: 266.1168
Mol weight: 266.30

## Efficacy
Antiviral, Reverse transcriptase inhibitor

## Diseases
HIV-1 infection

## Targets
HIV-1 reverse transcriptase

## Pathways of the targets
Viral genome structure (ko03230)
Viral replication (ko03240)
Viral life cycle - HIV-1 (ko03250)
Virion - Human immunodeficiency virus (ko03260)

## Metabolism
Enzyme: CYP3A4, CYP2B6, CYP2D6

## Class
Antiviral
DG01889  Non-nucleoside reverse transcriptase inhibitor (NNRTI)
DG03107  Anti-HIV agent
DG01656  HIV reverse transcriptase inhibitor
Metabolizing enzyme substrate
DG02919  CYP2B6 substrate
DG01644  CYP2D6 substrate
DG01633  CYP3A/CYP3A4 substrate
DG02913  CYP3A4 substrate

## Classification
Anatomical Therapeutic Chemical (ATC) classification > J ANTIINFECTIVES FOR SYSTEMIC USE > J05 ANTIVIRALS FOR SYSTEMIC USE > J05A DIRECT ACTING ANTIVIRALS > J05AG Non-nucleoside reverse transcriptase inhibitors > J05AG01 Nevirapine
USP drug classification > Antivirals > Anti-HIV Agents, Non-nucleoside Reverse Transcriptase Inhibitors (NNRTI) > Nevirapine
Therapeutic category of drugs in Japan > 6  Agents against pathologic organisms and parasites > 62  Chemotherapeutics > 625  Antivirals > 6250  Antivirals
Drug groups > Antiviral > DG01889  Non-nucleoside reverse transcriptase inhibitor (NNRTI)
Drug groups > Antiviral > DG03107  Anti-HIV agent > DG01656  HIV reverse transcriptase inhibitor
Drug groups > Metabolizing enzyme substrate > DG02919  CYP2B6 substrate
Drug groups > Metabolizing enzyme substrate > DG01644  CYP2D6 substrate
Drug groups > Metabolizing enzyme substrate > DG01633  CYP3A/CYP3A4 substrate > DG02913  CYP3A4 substrate
Drug classes > Antiviral > DG03107  Anti-HIV agent
Antimicrobials > Antivirals > Genome replication inhibitor > HIV reverse transcriptase inhibitor
Antimicrobials abbreviations > Antivirals > Genome replication inhibitor > HIV reverse transcriptase inhibitor
New drug approvals in Europe [br08329.html] > European public assessment reports (EPAR) authorised medicine
Drug metabolizing enzymes and transporters [br08309.html] > Drug metabolizing enzymes

## Comment
Same as: C07263
Therapeutic category: 6250
ATC code: J05AG01
Product: D00435<JP/US>

## Cross-references
CAS: 129618-40-2
PubChem: 7847501
PDB-CCD: NVP[PDBj]
LigandBox: D00435
NIKKAJI: J420.601K
